MXRA5Y (Homo sapiens): relations recorded in Comparative Toxicogenomics Database

MXRA5Y is affected by sodium arsenite [PMID 34032870].